Organism: Homo sapiens

Regulation collected from pathway and interaction resources:
MYC (Myc proto-oncogene protein) activates [this gene product] [SPIKE; PMID 17093053]
Signalling regulators without a cited paper, each inhibits [this gene product]: PPP1R1B [Cui2007, Wang]
AR (Androgen receptor) induces transcription of [this gene product] [ExTRI, HTRIdb; PMID 18212046, 20610535]
FOXO1 (Forkhead box protein O1) induces transcription of [this gene product] [Pavlidis2021; PMID 22810813]
hsa-miR-518d-3p targets the mRNA of [this gene product] [miRTarBase; PMID 24639097]
Binding partners, no direction known: HSPB1 [HPRD, SPIKE; PMID 16169070]; SETDB1 [HPRD, SPIKE; PMID 16169070]; TP53 [HPRD, SPIKE; PMID 16169070, 16713569]; UNC119 [HPRD, SPIKE; PMID 16169070]; WIPI1 [HPRD, SPIKE; PMID 16169070]

Intercellular roles and location: intracellular
NetPath pathways: Androgen receptor (AR)

Target: PPA1
Identifier: Q15181
Protein name: Inorganic pyrophosphatase